Relations of Homo sapiens TBC1D2B in Comparative Toxicogenomics Database, through Pathway Commons
Gene-to-gene relations here were derived automatically, often by joining two papers through a shared chemical. They need not mean that one gene acts on the other.

TBC1D2B has its expression controlled by INS [PMID 28628672].
TBC1D2B is affected by 2,3,7,8-tetrachlorodibenzodioxine [PMID 21570461, 22298810]; 2-methylcholine [PMID 21179406]; 2-palmitoylglycerol [PMID 37199045]; 3-isobutyl-1-methyl-7H-xanthine [PMID 28628672]; Arsenic [PMID 25304211]; FR900359 [PMID 37730182]; N(alpha)-methyl-L-tryptophan [PMID 31054353]; PhIP [PMID 20816883]; Resveratrol [PMID 23557933]; beauvericin [PMID 32407736]; benzene [PMID 19162166]; bisphenol A [PMID 25047013, 28628672, 30816183, 31601247, 32156529, 33221593]; cyclosporin A [PMID 20106945, 27989131]; dexamethasone [PMID 28628672]; enniatin [PMID 32407736]; ethyl methanesulfonate [PMID 23649840]; gallic acid [PMID 34408198]; indometacin [PMID 28628672]; methyl methanesulfonate [PMID 23649840]; nickel atom [PMID 23195993]; paracetamol [PMID 21420995, 22230336, 33387578]; phenobarbital [PMID 19159669, 23091169]; potassium chromate [PMID 22714537]; sodium arsenite [PMID 34032870]; sunitinib [PMID 31533062].
TBC1D2B is affected by valproic acid [PMID 19136453, 21427059, 24935251, 29154799]; zoledronic acid [PMID 24714768].